Relations of Homo sapiens TMEM225B in Comparative Toxicogenomics Database, through Pathway Commons
This database curates links between chemicals and genes. Its gene-to-gene pairs are inferred by rule, often only because both genes are linked to the same chemical, so the cited papers may not show a direct effect.

TMEM225B has its expression controlled by NOG [PMID 27188386].
TMEM225B is affected by N(alpha)-methyl-L-tryptophan [PMID 31054353]; benzo[e]pyrene [PMID 30157460]; dorsomorphin [PMID 27188386]; methapyrilene [PMID 30157460]; nickel atom [PMID 24768652, 25583101]; valproic acid [PMID 26272509, 27188386].